Text mining of the figure suggests these Homo sapiens genes: RHOA, ARHGEF2, SLC2A4RG, RASA1, RGS6, FZD4, NMUR1, LPAR3, LGR6, MRGPRX3, MRGPRX4, GPR151, OXER1, GPRC6A, MRGPRX1, VN1R17P, GPR166P, GRM1, GRM2, GRM3, GRM4, GRM5, GRM6, GRM7, GRM8, CASR, GABBR1, GABBR2, GPR156, GPR158, GPR179, GPRC5A, GPRC5B, GPRC5C, GPRC5D, MLC1, ROCK1, ROCK2, PPP1R12A, DNAJB6

Caption: ROCK inhibitors such as DJ4 may reduce the phosphorylation of downstream targets such as MLC2 and MYPT1. Blocking ROCK-related pathways can potentially have therapeutic benefits by restoring proliferation and apoptotic cascades that may be improperly signaling due to malignant transformations arising from cancer.
Paper: DJ4 Targets the Rho-Associated Protein Kinase Pathway and Attenuates Disease Progression in Preclinical Murine Models of Acute Myeloid Leukemia. Upendarrao Golla, et al. Cancers (Basel). 2021 Oct;13(19):4889. PMC8508452, F8
Pathway figure: DJ4 Targets the Rho-Associated Protein Kinase Pathway and Attenuates Disease Progression in Preclinical Murine Models of Acute Myeloid Leukemia
